MNXR137244: Acyl-coenzyme A oxidase

Reaction: 3-hydroxyhexanoyl-CoA (MNXM10030) = trans-delta2-hexaenoyl-CoA (MNXM13137) + H2O (WATER)
Not balanced or not checked.
Compounds:
- 3-hydroxyhexanoyl-CoA (MNXM10030; seedM:cpd16777)
- trans-delta2-hexaenoyl-CoA (MNXM13137; seedM:cpd16851)
- H2O (WATER; mnx:WATER), H2O, charge 0, SMILES [H]O[H]

The same reaction in each source database:
- ModelSEED rxn12963 (Acyl-coenzyme A oxidase; FOX1_7): H2O + trans-delta2-hexaenoyl-CoA = 2 H+ + 3-hydroxyhexanoyl-CoA
